# Putative esterase YheT (yheT, b3353, UniProt P45524)

Organism: Escherichia coli K-12 MG1655
EC: 3.1.1.-
General function: metabolic process

## Gene Ontology
Function: metabolic process; poly(3-hydroxybutyrate) depolymerase activity